Text mining of the figure suggests these Homo sapiens genes: SIL1, SERPINB3

Caption: Tryptophan biosynthetic pathway in two different endosymbiont-host systems. Most Buchnera strains can synthesize tryptophan from chorismate derived from central metabolites. The first step is catalyzed by anthranilate synthase, encoded in the trpEG genes, then, anthranilate is converted into tryptophan by four additional enzymatic steps, encoded in the trpDCBA operon. In panel (A) the structure of the pathway in the system B. aphidicola and the aphid A. pisum is presented. Feedback inhibition of tryptophan on anthranilate synthase is present. (B) In the aphid C. cedri, the primary (B. aphidicola BCc) and the co-primary (S. symbiotica SCc) endosymbionts share the production of tryptophan: trpEG genes are only present in Buchnera, while the trpDCBA genes only in Serratia.
Paper: Metabolic Complementation in Bacterial Communities: Necessary Conditions and Optimality. Matteo Mori, et al. Front Microbiol. 2016;7:1553. PMC5054487, F5
Pathway figure: Tryptophan biosynthetic pathway in two different endosymbiont-host systems
